Fechtner syndrome
KEGG disease H02053
Category: Cardiovascular disease

Fechtner syndrome is a rare autosomal dominant progressive nephropathy associated with macrothrombocytopenia. Sensorineural hearing loss can also occur. Fechtner syndrome shows the additional features of cataracts and blue leukocyte inclusion bodies (Doehle-like bodies). It is linked to mutations in MYH9, the nonmuscle myosin heavy chain.

Genes:
- MYH9 (myosin heavy chain 9)

Pathways:
- Regulation of actin cytoskeleton (hsa04810)
- Vascular smooth muscle contraction (hsa04270)
- Tight junction (hsa04530)

Parent group:
- MYH9-related disease
- Macrothrombocytopenia

Classification:
- Human diseases in ICD-11 classification > 03 Diseases of the blood or blood-forming organs > Coagulation defects, purpura or other haemorrhagic or related conditions > 3B64  Thrombocytopenia

Cross-references:
- ICD-11: 3B64.01
- MeSH: C535507
- OMIM: 155100

References:
- Seri M et al. Mutations in MYH9 result in the May-Hegglin anomaly, and Fechtner and Sebastian syndromes. The May-Heggllin/Fechtner Syndrome Consortium. Nat Genet 26:103-5 (2000) doi:10.1038/79063
- Han KH et al. Renal manifestations of patients with MYH9-related disorders. Pediatr Nephrol 26:549-55 (2011) doi:10.1007/s00467-010-1735-3
